A compound

## Properties
  Formula: C5H9O5R

## Reactions
  this compound + H2O <=> Alcohol + L-Arabinose (R01760, EC 3.2.1.88)

Name of this compound: beta-L-Arabinoside
KEGG compound C02761

## Comment
  Generic compound in reaction hierarchy

## Cross-references
  PubChem: 5717
  ChEBI: 28079
